MNXR167875: reaction in the MetaNetX namespace

Reaction: 1-hexadecanoyl-2-(9Z,12Z-octadecadienoyl)-sn-glycero-3-phosphocholine (MNXM1107143) + H2O (WATER) = 1-hexadecanoyl-sn-glycero-3-phosphocholine (MNXM1107742) + (9Z,12Z)-octadecadienoate (MNXM1108069) + H(+) (MNXM1)
Mass and charge balanced.

The same reaction in each source database:
- Rhea 40811: 1-hexadecanoyl-2-(9Z,12Z-octadecadienoyl)-sn-glycero-3-phosphocholine + H2O = (9Z,12Z)-octadecadienoate + 1-hexadecanoyl-sn-glycero-3-phosphocholine + H(+)
